Pathway figure: Thermodynamic and kinetic framework of P4-P6 folding (5 mM MgCl2, 100 mM KCl, 23 °C)
Paper: Kinetic and thermodynamic framework for P4-P6 RNA reveals tertiary motif modularity and modulation of the folding preferred pathway. Namita Bisaria, et al. Proc Natl Acad Sci U S A. 2016 Aug 23;113(34):E4956-E4965. PMC5003260, F5

Caption: Thermodynamic and kinetic framework of P4-P6 folding (5 mM MgCl2, 100 mM KCl, 23 °C). The preferred folding pathway is depicted with the green arrows. Values for each step are taken from results in , , and . The value in the square bracket for F→IMC/MCR is the average of the unfolding rate constants determined for constructs that isolate the TL/TLR (). The value in the square bracket for F → MITL/TLR is the average of unfolding rate constants for constructs that isolate the MC/MCR (P4-P6, MU⇌IMC/MCR) (); (MC/MCRiso, 5 mM Mg2+) (). The value for AltP5cITL/TLR→AltP5cU was corrected by a factor of two to account for the uniform twofold slower unfolding in 5 mM Ba2+ relative to 5 mM Mg2+ ( and ) because the experiment was carried out with Ba2+ to prevent Mg2+ occupancy of the metal core (MC) (). Values in parentheses were calculated from completion of the thermodynamic cycle ().
